Complex: Heterotrimeric G protein complex (GNAS-L, GNB4, GNG8)
Species: Homo sapiens
Database: CORUM
Description: GNAS is alternatively spliced, the variant in this complex is GNAS-L.
Synonyms: GNAS-L-GNB4-GNG8 complex; G protein alpha-beta-gamma trimer; G-protein alpha(s)-L-beta4-gamma8 complex
Functions: heterotrimeric G-protein complex; signal transduction; regulation of G protein-coupled receptor signaling pathway
Cell line: Sf9 cells
Purification: coimmunoprecipitation
Reference: PMID 25733868

Subunits (3):
- GNAS (GNAS complex locus): Guanine nucleotide-binding protein G(s) subunit alpha isoforms short
- GNB4 (G protein subunit beta 4): Guanine nucleotide-binding protein subunit beta-4
- GNG8 (G protein subunit gamma 8): Guanine nucleotide-binding protein G(I)/G(S)/G(O) subunit gamma-8
